Text mining of the figure suggests these Homo sapiens genes: TLR4, LBP, CD14, IRAK4, IRAK2, IRAK1, TRAF6, IRF5, TAB2

Caption: MyD88-dependent pathway. TLR4 uses CD14 to respond to LPS. LBP binds to LPS and presents it to CD14. MD2 is necessary for TLR4 to bind to LPS. MAL connects TLR4 and MyD88. Afterwards, MyD88 binds to IRAK4 and IRAK1/2. The IRAK complex then dissociates from MyD88 and interacts with TRAF6. TRAF6 forms a complex with TAK1, TAB1, and TAB2. Later, the complex binds to ubiquitin ligases, including UBC13 and UEV1A. TAK1 then activates the IKKα/IKKβ/IKKγ complex and induces IκB phosphorylation. Phosphorylated IκB dissociates from the complex and is directly targeted for ubiquitination and degradation by proteasomes, thus activating the transcription factor NF-κB. The released NF-κB translocates into the nucleus and mediates the expression of a number of pro-inflammatory cytokine genes. In addition to the activation of the IKK complex, TAK1 can activate MAPK signaling pathways, such as ERK, JNK, and the p38 pathway. MAPK signaling pathways can activate the transcription factor AP-1. Activation of NF-κB and AP-1 contributes to the expression of pro-inflammatory cytokines, such as IL-1, IL-6, and TNF-α. Notably, GP leads to TLR4 disassociating from MyD88, binding PI3K, further phosphorylating Akt and promoting survival and inhibits cardiac myocyte apoptosis. Gene names: ERK, extracellular signal-regulated kinase; GP, glucan phosphate; IKK, inhibitory κB (IκB) kinase; JNK, c-Jun N-terminal kinase; MAL, MyD88-adapter like; UBC13, ubiquitin-conjugating enzyme 13; UEV1A, ubiquitin-conjugating enzyme variant 1A
Paper: The emerging role of Toll-like receptor 4 in myocardial inflammation. Y Yang, et al. Cell Death Dis. 2016 May;7(5):e2234. PMC4917669, Figure 1
Pathway figure: MyD88-dependent pathway
